FOXO3 activity
Parkinson's Disease Map. Organism: Homo sapiens.

Steps:
1. HTRA2 [mitochondrion] inhibits generic protein {misfolded} [mitochondrial matrix] (PMID 22976834, 19023330)
2. SIRT3 [mitochondrial matrix] => SIRT3 [mitochondrial matrix] (catalysed by generic protein {misfolded} [mitochondrial matrix], ROS [mitochondrial matrix]; PMID 24324009)
3. generic protein {misfolded} [mitochondrial matrix] => generic protein [mitochondrial matrix] (catalysed by HSPE1 [mitochondrial matrix], HSPD1 [mitochondrial matrix]; PMID 22539924)
4. generic protein {misfolded} [mitochondrial matrix] => mt UPR [mitochondrial matrix] (catalysed by CLPP [mitochondrial matrix], LONP1 [mitochondrial matrix]; PMID 22539924, 21628427)
5. FOXO3 {acetylated} [mitochondrial matrix] => FOXO3 [mitochondrial matrix] (catalysed by SIRT3 [mitochondrial matrix]; PMID 23665396, 18781224, 24324009)
6. FOXO3 [mitochondrial matrix] => FOXO3 [nucleus] (PMID 23665396, 18781224, 20661474, 24324009)
7. FOXO3 [nucleus] + DDIT3 [nucleus] => TF CHOP:FOXO (DDIT3:FOXO3) {active} [nucleus] (PMID 22761832)
8. TF CHOP:FOXO (DDIT3:FOXO3) {active} [nucleus] activates BBC3 mRNA [nucleus] (PMID 22761832)
9. TF CHOP:FOXO (DDIT3:FOXO3) {active} [nucleus] activates BCL2L11 mRNA [nucleus] (PMID 22761832)
10. BBC3 mRNA [nucleus] activates apoptosis [nucleus] (PMID 23056511, 17521387, 25157229, 20842175)
11. BBC3 mRNA [nucleus] activates apoptosis [nucleus] (PMID 22761832)
12. BCL2L11 mRNA [nucleus] activates apoptosis [nucleus] (PMID 12913110, 18287535, 17521387, 25157229, 20842175)
13. BCL2L11 mRNA [nucleus] activates apoptosis [nucleus] (PMID 22761832)
14. mt UPR [mitochondrial matrix] activates MAPK9 [mitochondrial matrix] (PMID 22539924, 22976834, 17848986, 19023330)
15. MAPK9 [mitochondrial matrix] => MAPK9 [nucleus] (PMID 22539924, 24353213, 22445420)
16. JUN [nucleus] => JUN {active} (catalysed by MAPK9 [nucleus]; PMID 22539924, 24353213, 22445420)
17. 14-3-3 [neuron] => 14-3-3 [neuron] (catalysed by MAPK8 [neuron]; PMID 23283301, 16009721, 21708191, 26968346)
18. FOXO3 {acetylated, phosphorylated at S253, phosphorylated at T32, phosphorylated at S315} [neuron] => FOXO3 {acetylated, phosphorylated at S253, phosphorylated at T32} [Lewy body] (transport; catalysed by 14-3-3 [neuron]; PMID 10102273, 19627592, 21708191, 26968346)
19. AMPK {active} [neuron] activates FOXO3 [neuron] (PMID 17711846)
20. FOXO3 [neuron] => FOXO3 (PMID 18287535)
21. FOXO3 => TF FOXO3 (FOXO3) [nucleus] (catalysed by AMPK {active} [nucleus], MAPK9 {phosphorylated} [nucleus]; PMID 23056511, 22539004, 18391970, 18287535)
22. TF FOXO3 (FOXO3) [nucleus] activates BCL2L11 mRNA [nucleus] (PMID 12913110, 18287535, 17521387, 25157229, 20842175)
23. TF FOXO3 (FOXO3) [nucleus] activates SESN3 mRNA [nucleus] (PMID 23802099, 20412774)
24. TF FOXO3 (FOXO3) [nucleus] activates PPARGC1A mRNA [nucleus] (PMID 19324885)
25. TF FOXO3 (FOXO3) [nucleus] activates TXNIP mRNA [nucleus] (PMID 19690465, 20842175)
26. TF FOXO3 (FOXO3) [nucleus] activates FASLG mRNA [nucleus] (PMID 19690465, 20842175)
27. TF FOXO3 (FOXO3) [nucleus] + PPARGC1A {phosphorylated at T295, active} [nucleus] => TF FOXO3 (PPARGC1A {phosphorylated at T295, active}:FOXO3) {active} [nucleus] (PMID 22610403, 23461683, 18391970, 19324885)
28. TF FOXO3 (FOXO3) [nucleus] activates BBC3 mRNA [nucleus] (PMID 23056511, 17521387, 25157229, 20842175)
29. TF FOXO3 (FOXO3) [nucleus] => FOXO3 {acetylated, phosphorylated at S253, phosphorylated at T32, phosphorylated at S315} [neuron] (catalysed by AKT1 {phosphorylated at S473, active} [neuron]; PMID 23151077, 22539004, 10102273, 23802099, 19118169, 20548331, 22761832, 21708191, 26968346)
30. TF FOXO3 (FOXO3) [nucleus] activates RICTOR mRNA [nucleus] (PMID 23802099, 20412774)
31. PPARGC1A mRNA [nucleus] activates mitochondrial biogenesis [nucleus] (PMID 19324885)
32. TXNIP mRNA [nucleus] activates apoptosis [nucleus] (PMID 19690465, 20842175)
33. FASLG mRNA [nucleus] activates apoptosis [nucleus] (PMID 19690465, 20842175)
34. TF FOXO3 (PPARGC1A {phosphorylated at T295, active}:FOXO3) {active} [nucleus] activates DNM1L mRNA [nucleus] (PMID 23665396)
35. TF FOXO3 (PPARGC1A {phosphorylated at T295, active}:FOXO3) {active} [nucleus] activates TFAM mRNA [nucleus] (PMID 23665396)
36. TF FOXO3 (PPARGC1A {phosphorylated at T295, active}:FOXO3) {active} [nucleus] activates PINK1 mRNA [nucleus] (PMID 23665154, 19276113)
37. TF FOXO3 (PPARGC1A {phosphorylated at T295, active}:FOXO3) {active} [nucleus] activates BNIP3L mRNA [nucleus] (PMID 27621362, 23665396)
38. TF FOXO3 (PPARGC1A {phosphorylated at T295, active}:FOXO3) {active} [nucleus] activates MFN2 mRNA [nucleus] (PMID 23665396)
39. TF FOXO3 (PPARGC1A {phosphorylated at T295, active}:FOXO3) {active} [nucleus] activates ATG12 mRNA [nucleus] (PMID 23140636, 23665154)
40. TF FOXO3 (PPARGC1A {phosphorylated at T295, active}:FOXO3) {active} [nucleus] activates BNIP3 mRNA [nucleus] (PMID 27621362, 23140636, 23665154)
41. TF FOXO3 (PPARGC1A {phosphorylated at T295, active}:FOXO3) {active} [nucleus] activates EIF4EBP1 mRNA [nucleus] (PMID 22378780, 22610403)
42. TF FOXO3 (PPARGC1A {phosphorylated at T295, active}:FOXO3) {active} [nucleus] activates CAT mRNA [nucleus] (PMID 19324885)
43. TF FOXO3 (PPARGC1A {phosphorylated at T295, active}:FOXO3) {active} [nucleus] activates GABARAPL1 mRNA [nucleus] (PMID 27621362, 23665154)
44. TF FOXO3 (PPARGC1A {phosphorylated at T295, active}:FOXO3) {active} [nucleus] activates MAP1LC3A mRNA [nucleus] (PMID 23140636, 23665154)
45. TF FOXO3 (PPARGC1A {phosphorylated at T295, active}:FOXO3) {active} [nucleus] activates MUL1 mRNA [nucleus] (PMID 23140636, 23665154)
46. TF FOXO3 (PPARGC1A {phosphorylated at T295, active}:FOXO3) {active} [nucleus] activates BECN1 mRNA [nucleus] (PMID 23140636, 23665154)
47. TF FOXO3 (PPARGC1A {phosphorylated at T295, active}:FOXO3) {active} [nucleus] activates SOD2 mRNA [nucleus] (PMID 22378780, 22610403, 19324885)
48. TF FOXO3 (PPARGC1A {phosphorylated at T295, active}:FOXO3) {active} [nucleus] activates PPARGC1A mRNA [nucleus] (PMID 23665396, 19324885)
49. TF FOXO3 (PPARGC1A {phosphorylated at T295, active}:FOXO3) {active} [nucleus] activates GPX1 mRNA [nucleus] (PMID 19324885)
50. TF FOXO3 (PPARGC1A {phosphorylated at T295, active}:FOXO3) {active} [nucleus] activates FIS1 mRNA [nucleus] (PMID 23665396)
51. DNM1L mRNA [nucleus] activates Fission/Fusion [nucleus] (PMID 23665396)
52. TFAM mRNA [nucleus] activates mitochondrial biogenesis [nucleus] (PMID 23665396)
53. BNIP3L mRNA [nucleus] activates autophagy [nucleus] (PMID 23665396)
54. MFN2 mRNA [nucleus] activates Fission/Fusion [nucleus] (PMID 23665396)
55. ATG12 mRNA [nucleus] activates autophagy [nucleus] (PMID 23140636, 23665154)
56. BNIP3 mRNA [nucleus] activates autophagy [nucleus] (PMID 23140636, 23665154)
57. EIF4EBP1 mRNA [nucleus] inhibits translation [nucleus] (PMID 22378780, 22610403)
58. CAT mRNA [nucleus] activates response to oxidative stress [nucleus] (PMID 19324885)
59. GABARAPL1 mRNA [nucleus] activates autophagy [nucleus] (PMID 23140636, 23665154)
60. MAP1LC3A mRNA [nucleus] activates autophagy [nucleus] (PMID 23140636, 23665154)
61. MUL1 mRNA [nucleus] activates autophagy [nucleus] (PMID 23140636, 23665154)
62. BECN1 mRNA [nucleus] activates autophagy [nucleus] (PMID 23140636, 23665154)
63. SOD2 mRNA [nucleus] activates response to oxidative stress [nucleus] (PMID 22378780, 22610403, 19324885)
64. GPX1 mRNA [nucleus] activates response to oxidative stress [nucleus] (PMID 19324885)
65. FIS1 mRNA [nucleus] activates Fission/Fusion [nucleus] (PMID 23665396)
66. FOXO3 {acetylated, phosphorylated at S253, phosphorylated at T32, phosphorylated at S315} [neuron] => TF FOXO3 (FOXO3) [nucleus] (catalysed by SIRT2 [neuron], SIRT1 [neuron]; PMID 22378780, 22610403, 24864265, 17521387, 25157229)
67. MAPK14 [neuron] => MAPK14 {phosphorylated at T180} [neuron] (catalysed by MAP3K5 [neuron]; PMID 18287535)
68. PINK1 [neuron] activates SIRT1 [neuron] (PMID 22610403)
69. ROS [neuron] activates MAP3K5 [neuron] (PMID 18287535)
70. MAPK9 [neuron] => MAPK9 {phosphorylated} [nucleus] (catalysed by MAP3K5 [neuron], mtUPR [neuron]; PMID 18287535)
71. TF AP-1 (JUN {active}) {active} [nucleus] activates CEBPB mRNA [nucleus] (PMID 22539924, 24353213, 22445420)
72. TF AP-1 (JUN {active}) {active} [nucleus] activates DDIT3 mRNA [nucleus] (PMID 22539924, 17848986, 24353213, 22445420)

Genes: DDIT3, FOXO3, JUN, PPARGC1A, CASP8, SIRT3, YWHAQ, SIRT1, EIF4EBP1, HSPE1, MAPK14, GPX1, HTRA2, RICTOR, MAP3K5, MAPK8, SESN3, BNIP3L, GABARAPL1, MAP1LC3A, CEBPB, TFAM, BCL2L11, HSPD1, AKT1, PINK1, CAT, TXNIP, BNIP3, BBC3, LONP1, FIS1, MAPK9, MFN2, SIRT2, ATG12, FASLG, MUL1, SOD2, BECN1, DNM1L, CLPP

Small molecules and drugs: ROS

Outcomes and processes: apoptosis, mt UPR, translation, Fission/Fusion, response to oxidative stress, mtUPR, mitochondrial biogenesis, autophagy